Organism: Homo sapiens
Modification: polyubiquitination

Substrates and sites (the sources may list a subunit or partner of the modifying enzyme):
1. PDCD1: Lys233 [SIGNOR; PMID 36104103]

Enzyme: FBXW7
Protein name: F-box/WD repeat-containing protein 7